Thiamine diphosphate biosynthetic process 2 (Mouse)
GO-CAM causal activity model. Organism: Mus musculus.

Steps, upstream to downstream:
1. thiamine transmembrane transporter activity, enabled by Slc19a2 [mutant phenotype: PMID 22194418]
   ends in: cytosol [PMID 22194418]
   occurs in: plasma membrane [PMID 22194418]
   part of: thiamine diphosphate biosynthetic process [PMID 28665968]
   provides input for step 3 (Tpk1 thiamine diphosphokinase activity)

2. thiamine transmembrane transporter activity, enabled by Slc19a3 [mutant phenotype: PMID 22194418]
   ends in: cytosol [PMID 22194418]
   occurs in: plasma membrane [PMID 22194418]
   part of: thiamine diphosphate biosynthetic process [PMID 8186267]
   provides input for step 3 (Tpk1 thiamine diphosphokinase activity)

3. thiamine diphosphokinase activity, enabled by Tpk1 [direct assay: PMID 10567383]
   occurs in: cytosol [PMID 8182042]
   part of: thiamine diphosphate biosynthetic process [PMID 10567383]
   provides input for step 4 (thiamine-diphosphate kinase activity)

4. thiamine-diphosphate kinase activity
   occurs in: cytosol
   part of: thiamine diphosphate biosynthetic process
   provides input for step 5 (Thtpa thiamine triphosphate phosphatase activity)

5. thiamine triphosphate phosphatase activity, enabled by Thtpa [direct assay: PMID 18276586]
   occurs in: cytosol [PMID 18276586]
   part of: thiamine diphosphate biosynthetic process [PMID 18276586]
   provides input for step 6 (Slc25a19 thiamine pyrophosphate transmembrane transporter activity)

6. thiamine pyrophosphate transmembrane transporter activity, enabled by Slc25a19 [direct assay: PMID 17035501]
   ends in: mitochondrial matrix [PMID 17035501]
   occurs in: mitochondrial inner membrane [PMID 17035501]
   part of: thiamine diphosphate biosynthetic process [PMID 17035501]

Gene products: Slc19a2, Slc19a3, Slc25a19, Thtpa, Tpk1